Reaction: (2R)-S-methyl-3-phospho-1-thioglycerate (MNXM4818) + H2O (WATER) = (2R)-S-methyl-1-thioglycerate (MNXM4819) + phosphate (MNXM9)
Mass and charge balanced.
Compounds:
- (2R)-S-methyl-3-phospho-1-thioglycerate (MNXM4818; chebi:57551), C4H7O6PS, charge -2, SMILES CSC(=O)[C@H](O)COP(=O)([O-])[O-]
- H2O (WATER; mnx:WATER), H2O, charge 0, SMILES [H]O[H]
- (2R)-S-methyl-1-thioglycerate (MNXM4819; chebi:17163), C4H8O3S, charge 0, SMILES CSC(=O)[C@H](O)CO
- phosphate (MNXM9; chebi:43474), HO4P, charge -2, SMILES [H]OP(=O)([O-])[O-]

The same reaction in each source database:
- KEGG: S-Methyl-3-phospho-1-thio-D-glycerate + H2O <=> S-Methyl-1-thio-D-glycerate + Orthophosphate
- MetaCyc: H2O + S-methyl-3-phospho-1-thio-D-glycerate => phosphate + S-methyl-1-thio-D-glycerate
- Rhea: (2R)-S-methyl-3-phospho-1-thioglycerate + H2O = (2R)-S-methyl-1-thioglycerate + phosphate
- ModelSEED: H2O + S-Methyl-3-phospho-1-thio-D-glycerate = Phosphate + S-Methyl-1-thio-D-glycerate

Names: S-methyl-3-phospho-1-thio-D-glycerate phosphohydrolase; S-Methyl-3-phospho-1-thio-D-glycerate phosphohydrolase; R04317; methylphosphothioglycerate phosphatase; methylthiophosphoglycerate phosphatase
EC numbers: 3.1.3.14 (methylphosphothioglycerate phosphatase)
Source identifiers: KEGG R04317, MetaCyc 3.1.3.14-RXN, Rhea 16081, ModelSEED rxn03002
MetaNetX MNXR108807
